# Platycodon root (JP19)
KEGG drug D06703
Also called: Powdered platycodon root (JP19)

## Properties
* Source: Platycodon grandiflorum
* Component: Platycodin A, Platycodin C, Platycodin D, Betulin, Inuline, Polygalacin D, Polysaccharide, Platycodin D2, Polygalacin D2, Polygalacic acid, Platycodigenin, Platycogenic acid A, B, C, Platycodogenin, Glycosylplatycodigenin, alpha-Spinasterol, delta7-Stigmastenol, alpha-Spinasteryl-beta-D-glucoside

## Efficacy
* Antitussive, Expectorant

## Classification
* Therapeutic category of drugs in Japan > 5  Crude drugs and Chinese medicine formulations > 51  Crude drugs > 510  Crude drugs > 5100  Crude drugs
* Classification of Japanese OTC drugs > Agents for nervous and sensory systems > 01 Cold remedy (oral use)
* Classification of Japanese OTC drugs > Agents for respiratory organs > 26 Antitussives and expectorants
* Classification of Japanese OTC drugs > Agents for dental and stomatological use > 73 Stomatologic and laryngologic remedies (incl. toche without claims for cough and phlegm)
* Risk category of Japanese OTC drugs > Third-class OTC drugs > Crude drugs > Platycodon root
* Traditional Chinese Medicine in Japan > Crude drugs > Drugs for dampness > Cough suppressants and expectorants
* Traditional Chinese Medicine in Japan > Crude drugs > Drugs for pus discharge > Drugs for pus discharge
* Crude drugs > Dicot plants: asterids > Campanulaceae (bellflower family)
* Drugs listed in the Japanese Pharmacopoeia > Crude drugs

## Comment
* Campanulaceae (bellflower family) Platycodon root
* Major component: Platycodin
* Therapeutic category: 5100
* Product: D06703<JP>

## Cross-references
* PubChem: 47208354
